Ortholog: dehydro coenzyme F420 reductase / coenzyme F420-0:L-glutamate ligase / coenzyme F420-1:gamma-L-glutamate ligase
KEGG ortholog K24998
Symbol: fbiB
EC: 1.3.8.17, 6.3.2.31, 6.3.2.34

[Reactions catalysed]
* Coenzyme F420-0 + GTP + L-Glutamate <=> Coenzyme F420-1 + GDP + Orthophosphate (R09399)
* Coenzyme F420-1 + GTP + L-Glutamate <=> Coenzyme F420 + GDP + Orthophosphate (R09400)
* Coenzyme F420-0 + FMN <=> Dehydro coenzyme F420-0 + Reduced FMN (R12720)

[Pathways]
* Methane metabolism (map00680)
* Metabolic pathways (map01100)
* Microbial metabolism in diverse environments (map01120)

[Functional classification]
* Enzymes > 1. Oxidoreductases > 1.3  Acting on the CH-CH group of donors > 1.3.8  With a flavin as acceptor > 1.3.8.17  dehydro coenzyme F420 reductase
* Enzymes > 6. Ligases > 6.3  Forming carbon-nitrogen bonds > 6.3.2  Acid-D-amino-acid ligases (peptide synthases) > 6.3.2.31  coenzyme F420-0:L-glutamate ligase
* Enzymes > 6. Ligases > 6.3  Forming carbon-nitrogen bonds > 6.3.2  Acid-D-amino-acid ligases (peptide synthases) > 6.3.2.34  coenzyme F420-1:gamma-L-glutamate ligase

[Genes in model organisms]
* Mycobacterium tuberculosis H37Rv: fbiB

[Cross-references]
* COG: COG0778 COG1478
* GO: 0052618 0052619

[References]
* Bashiri G et al. A revised biosynthetic pathway for the cofactor F420 in prokaryotes. Nat Commun 10:1558 (2019) doi:10.1038/s41467-019-09534-x
